# NDUFB5
Organism: Homo sapiens
Identifier: O43674
Protein name: NADH dehydrogenase [ubiquinone] 1 beta subcomplex subunit 5, mitochondrial

Regulation collected from pathway and interaction resources:
FOXP3 (Forkhead box protein P3) regulates transcription of NDUFB5 [HTRIdb; PMID 20554955]

Intercellular roles and location: intracellular, transmembrane, transmembrane predicted